# Guanine nucleotide-binding protein-like 3-like protein (gene GNL3L, UniProt Q9NVN8, HMDBP08433)

Organism: Homo sapiens
Location: Nucleus; nucleolus
General function: Involved in GTP binding
Specific function: Required for normal processing of ribosomal pre-rRNA. Required for cell proliferation. Binds GTP
Domains: MMR_HSR1 (PF01926)

## Associated metabolites
Guanosine triphosphate

## Gene Ontology
Component: cell part; intracellular
Function: binding; nucleotide binding; purine nucleotide binding; guanyl nucleotide binding; guanyl ribonucleotide binding; gtp binding

## References
PMID 14702039, PMID 15489334, PMID 19608861, PMID 18691976, PMID 15772651, PMID 16251348, PMID 17034816